MIBiG BGC0002417: variochelin A, variochelin B

Organism: Variovorax paradoxus B4 (NCBI taxon 1246301)
Biosynthetic class: NRPS, Type I; PKS
Locus: CP003911.1, positions 4072277-4110613
Annotation: completeness unknown, quality questionable.

Compounds
- variochelin A: SMILES CCCCCCCCCCCC(=O)N[C@@H](CCCN=C(N)N)[C@@H](O)[C@H](C)C(=O)N[C@H](C(=O)N[C@H](CO)C(=O)N1CCC[C@H]1C(=O)N[C@@H](CCCN(O)C(C)=O)C(=O)N[C@@H](CCCN(O)C(C)=O)C(=O)O)[C@H](O)C(=O)O; database ids npatlas:NPA032836
- variochelin B: SMILES CCCCCCCCCCCCCC(=O)N[C@@H](CCCN=C(N)N)[C@@H](O)[C@H](C)C(=O)N[C@H](C(=O)N[C@H](CO)C(=O)N1CCC[C@H]1C(=O)N[C@@H](CCCN(O)C(C)=O)C(=O)N[C@@H](CCCN(O)C(C)=O)C(=O)O)[C@H](O)C(=O)O; database ids npatlas:NPA032837

Genes, in cluster order
- VAPA_1c38580 (AGU50940.1): RNA polymerase sigma factor, sigma-70 family. predicted role: regulatory
- fecR1 (VAPA_1c38590, AGU50941.1): putative anti-FecI sigma factor FecR
- VAPA_1c38600 (AGU50942.1): hypothetical protein
- VAPA_1c38610 (AGU50943.1): cyclic peptide transporter. predicted role: transport
- VAPA_1c38620 (AGU50944.1): putative ferric iron reductase
- VAPA_1c38630 (AGU50945.1): putative formyl transferase
- VAPA_1c38640 (AGU50946.1): GNAT domain-containing protein. predicted role: biosynthetic, additional
- VAPA_1c38650 (AGU50947.1): putative monooxygenase. predicted role: biosynthetic; domains Orn_monoox
- VAPA_1c38660 (AGU50948.1): putative plug domain-containing TonB-dependent receptor. predicted role: transport
- VAPA_1c38670 (AGU50949.1): putative non-ribosomal peptide synthetase. predicted role: biosynthetic; domain order Condensation_LCL - AMP-binding - PCP - Thioesterase
- VAPA_1c38680 (AGU50950.1): putative non-ribosomal peptide synthetase. predicted role: biosynthetic; domain order Condensation_LCL - AMP-binding - PCP - Epimerization - TIGR01720 - Condensation_DCL - AMP-binding - PCP
- VAPA_1c38690 (AGU50951.1): putative non-ribosomal peptide synthetase. predicted role: biosynthetic; domain order Condensation_LCL - AMP-binding - PCP
- VAPA_1c38700 (AGU50952.1): putative polyketide synthase. predicted role: biosynthetic; domain order PKS_KS(Hybrid-KS) - PKS_AT - PKS_KR - PCP
- VAPA_1c38710 (AGU50953.1): putative non-ribosomal peptide synthetase. predicted role: biosynthetic; domain order CAL_domain - PCP - Condensation_LCL - AMP-binding - PCP
- tauD (VAPA_1c38720, AGU50954.1): putative alpha-ketoglutarate-dependent taurine dioxygenase TauD. predicted role: biosynthetic; domain order TauD
- VAPA_1c38730 (AGU50955.1): putative 4'-phosphopantetheinyl transferase. predicted role: biosynthetic, additional; domain order ACPS
- VAPA_1c38740 (AGU50956.1): thioesterase domain-containing protein. predicted role: biosynthetic, additional; domain order Thioesterase
- VAPA_1c38750 (AGU50957.1): MbtH domain-containing protein. predicted role: biosynthetic, additional
- fecR2 (VAPA_1c38760, AGU50958.1): putative anti-FecI sigma factor FecR
- VAPA_1c38770 (AGU50959.1): putative RNA polymerase sigma factor, sigma-70 family. predicted role: regulatory

References: PMID 27023373